Reaction: Acceptor + Methyl (S)-mandelate <-> Reduced acceptor + Methyl 2-oxo-2-phenylacetate (SABIO-RK)

Pseudomonas putida: (S)-mandelate dehydrogenase (EC 1.1.99.31).
  - Methyl (S)-mandelate + Acceptor => Reduced acceptor + Methyl 2-oxo-2-phenylacetate; pH 7.5, 4 °C; kcat 55.9 ± 3 s^-1, concentration(Methyl (S)-mandelate) 0 to 0.03 M, Km(Methyl (S)-mandelate) 0.0077 ± 0.0013 M, concentration(unknown compound) 2.5e-05 M
  - Methyl (S)-mandelate + Acceptor => Methyl 2-oxo-2-phenylacetate + Reduced acceptor; pH 7.5, 20 °C; Km(Methyl (S)-mandelate) 0.0113 ± 0.0014 M, kcat 151 ± 8 s^-1, Kd(Methyl (S)-mandelate) 0.011 ± 0.002 M